Reactions and enzymes of one metabolic pathway
- gentisate 1,2-dioxygenase (EC 1.13.11.4); 5-aminosalicylate 1,2-dioxygenase (EC 1.13.11.86): 2,5-dihydroxybenzoate + O2 = maleylpyruvate
   note: natural substrates
   ids: KEGG R02656; MetaCyc GENTISATE-12-DIOXYGENASE-RXN; SABIO-RK 2552; BRENDA BR36757
- maleylpyruvate hydrolase (EC 3.7.1.23): 3-maleylpyruvate + H2O = maleate + pyruvate
   note: natural substrates
   ids: MetaCyc RXN-10447; BRENDA BR51622
Gene names in square brackets are Swiss-Prot proteins with that EC number.

Pathway: gentisate degradation II (MetaCyc pathway; reactions matched in BKMS-react)